A compound

[Properties]
  Formula: C4H8N4O4
  Exact mass: 176.0546
  Mol weight: 176.13

[Reactions]
  this compound + H2O <=> (S)-Ureidoglycolate + Urea (R02422, EC 3.5.3.4)
  this compound + H2O <=> (S)-Ureidoglycine + Ammonia + CO2 (R02423, EC 3.5.3.9)
  (S)-Allantoin + H2O <=> this compound (R02425, EC 3.5.2.5)
  this compound + Orthophosphate <=> (S)-Ureidoglycine + Carbamoyl phosphate (R12703, EC 2.1.3.16)

[Pathways]
  Purine metabolism (map00230)
  Metabolic pathways (map01100)
  Microbial metabolism in diverse environments (map01120)

[Modules]
  Purine degradation, xanthine => urea (M00546)

Name of this compound: Allantoate
KEGG compound C00499
Also called: Allantoic acid

[Cross-references]
  CAS: 99-16-1
  PubChem: 3782
  ChEBI: 17536 30837
  KNApSAcK: C00007470
  PDB-CCD: 1AL[PDBj]
  J-GLOBAL: J11.619J
